Reaction: H2O + 4-Methylumbelliferyl-alpha-L-iduronide <-> 4-Methylumbelliferone + alpha-L-Iduronic acid (SABIO-RK)
MetaNetX Reaction: MNXR133742

Homo sapiens: L-iduronidase (EC 3.2.1.76).
  4-Methylumbelliferyl-alpha-L-iduronide + H2O => 4-Methylumbelliferone + alpha-L-Iduronic acid; rate law Competitive inhibition; pH 4.5, 37 °C; Ki(5-Fluoro-alpha-L-idopyranosyluronic acid fluoride) 1.2e-06 M, concentration(4-Methylumbelliferyl-alpha-L-iduronide) 5e-05 M, concentration(unknown compound) 0.00075 mg/ml, Km(4-Methylumbelliferyl-alpha-L-iduronide) 1.5e-05 M, concentration(5-Fluoro-alpha-L-idopyranosyluronic acid fluoride) 0.0002 to 0.001 M, Vmax 0.0002 mol s^-1 g^-1
Also curated for: Homo sapiens EC 3.2.1.76 L-iduronidase (PMID 12834357).